Regulon: LexA regulon
Organism: Rhodoferax ferrireducens DSM 15236
Source: RegPrecise 3
Regulator type: Transcription factor
Regulation mode: repressor
Size: 11 genes in 6 operons
Method: comparative genomics reconstruction; positions are relative to the first gene's start codon
Biological process: SOS response
Effector: DNA damage
Regulator family: LexA
Regulator locus tag: Rfer_2994
Regulog: LexA - Comamonadaceae

Regulated operons:
Operon lexA
  Sites: AACTGATTAAAAATACAGTT at -84 (score 5.9); TACTGAATACAACAACAGTG at -65 (score 4.6)
  lexA (Rfer_2994): SOS-response repressor and protease LexA (EC 3.4.21.88)
Operon imuA-imuB-dnaE2
  Site: TACTGTTGTTTTATACAGTT at -48 (score 5.3)
  imuA (Rfer_1225): Predicted RecA/RadA recombinase
  imuB (Rfer_1226): DNA polymerase-like protein PA0670
  dnaE2 (Rfer_1227): DNA polymerase III alpha subunit (EC 2.7.7.7)
Operon parE-parC
  Site: AGCTGTGCTTTCATACAGCC at -38 (score 4.2)
  parE (Rfer_2642): Topoisomerase IV subunit B (EC 5.99.1.-)
  parC (Rfer_2641): Topoisomerase IV subunit A (EC 5.99.1.-)
Operon umuD-umuC
  Site: TACTGTATGGATGATCAGTA at -10 (score 5)
  umuD (Rfer_4342): DNA polymerase V, subunit UmuD
  umuC (Rfer_4341): DNA polymerase V, subunit UmuC
Operon recA-recX
  Site: TACTGTTCAAGCATCCAGCC at -38 (score 4.3)
  recA (Rfer_3948): Recombinase A
  recX (Rfer_3947): Regulatory protein RecX
Operon radA
  Site: ATCTGTTTTTCCATACAGTA at -31 (score 4.9)
  radA (Rfer_0500): DNA repair protein RadA
